YKL222C (SGD:S000001705)
Organism: Saccharomyces cerevisiae S288C
Type: Gene Ontology causal activity model

Annotated activities:
- YKL222C has no recorded biological process [GO_REF:0000015]
- YKL222C has sequence-specific DNA binding [PMID 19158363]
- YKL222C has zinc ion binding [PMID 30358795]
Other statements:
- YKL222C (located in mitotic spindle) [PMID 21777356]
- YKL222C (located in nucleus) [PMID 21777356]